SCX
Organism: Homo sapiens
Identifier: Q7RTU7
Protein name: Basic helix-loop-helix transcription factor scleraxis

Regulation collected from pathway and interaction resources:
- MKX (Homeobox protein Mohawk) induces transcription of SCX [SIGNOR; PMID 33115953]
- TCF15 (Transcription factor 15) induces transcription of SCX [GOA; PMID 18361414]
- TCF3 (Transcription factor E2-alpha) induces transcription of SCX [GOA; PMID 18361414]

Intercellular roles and location: intracellular